Curated lipid reactions of one Homo sapiens enzyme (SwissLipids):

- ATP + H2O + 7beta-hydroxycholesterol => ADP + phosphate + H+ + 7beta-hydroxycholesterol [RHEA:39796]
- cholesterol + ATP + H2O => phosphate + H+ + ADP + cholesterol [RHEA:39052]
- Sphingomyelin + ATP + H2O => Sphingomyelin + ADP + phosphate + H+ [RHEA:46469]

Together, these records describe ABCG1 (ATP-binding cassette sub-family G member 1, P45844), Homo sapiens.